Curated chemical-gene interactions, Comparative Toxicogenomics Database
Organism: Homo sapiens

The compound results in decreased activity of protein:
- NR3C1 (PMID 19255438)

Compound: cinerubine A (MeSH C000481)
